Type: protein
Organism: Homo sapiens

Targets:
1. [this protein] up-regulates the activity of RELA by binding; target in NfKb-p65/p50. PMID 1340770
2. [this protein] down-regulates the activity of NFKB1 by binding; target in NfKb-p65/p50. PMID 1340770
3. [this protein] down-regulates the activity of NfKb-p65/p50 (complex) by binding. PMID 9914500, PMID 1340770
4. [this protein] represses the expression of S100A6 by transcriptional regulation (indirect). PMID 12859951

Regulator: NFKBIA
Identifier: P25963
Protein name: NF-kappa-B inhibitor alpha